TFS1 (SGD:S000004168)
GO-CAM causal activity model. Organism: Saccharomyces cerevisiae S288C.

Annotated activities:
- TFS1 acts in regulation of proteolysis [PMID 9521655]
- TFS1 acts in regulation of Ras protein signal transduction [PMID 15075275]
- TFS1 has peptidase inhibitor activity [PMID 9521655]
- TFS1 has phospholipid binding [PMID 17076703]
Other statements:
- TFS1 (located in cytoplasm) [PMID 17317927]
- TFS1 (located in fungal-type vacuole lumen) [PMID 17317927]
- TFS1 (located in fungal-type vacuole membrane) [PMID 17317927]